Organism: Pestalotiopsis humus FKI-7473
Core enzymes: PT (UbiA)

Genes, in cluster order
- pesA (QJQ82466.1; 421 aa, -): FAD-dependent monooxygenase PesA
- pesB (QJQ82467.1; 663 aa, -): phenylalanine ammonia-lyase PesB
- pesC (QJQ82468.1; 512 aa, +): FAD-linked oxidoreductase PesC
- pesD (QJQ82469.1; 349 aa, -): UbiA-like prenyltransferase PesD
- pesE (QJQ82470.1; 524 aa, +): cytochrome P450 monooxygenase PesE
- pesF (QJQ82471.1; 216 aa, +): cupin domain-containing protein PesF
- pesG (QJQ82472.1; 420 aa, -): FAD-dependent monooxygenase PesG
- pesH (QJQ82473.1; 348 aa, +): short-chain dehydrogenase/reductase PesH
- pesI (QJQ82474.1; 387 aa, -): hydrolase PesI
- pesJ (QJQ82475.1; 272 aa, +): short-chain dehydrogenase/reductase PesJ

References: PMID 32364293, doi:10.1002/anie.202004364

The cluster makes pestynol (FunBGCs FBGC00158).